SynGO synapse annotation of Ube2i
GO-CAM causal activity model. Organism: Mus musculus.
Rationale: "Next, we studied the localization of Ubc9 in primary neurons with synaptic markers. We co-stained hippocampal neurons with Ubc9 and PSD95 or synaptophysin. We found that Ubc9 partially colocalizes with both pre- and postsynaptic markers, indicating that not only SUMO2/3 but also Ubc9 may be present at the synapse (Figure 2). Quantitative analysis indicated a medium-high colocalization rate for Ubc9 and PSD95 and a low colocalization rate for Ubc9 and synaptophysin (Figures 2I,J). To determine whether Ubc9 co-stains with pre- and postsynaptic markers together with SUMO proteins, we first studied, with two different antibodies, whether SUMO1 could also partially localize with PSD95 and synaptophysin. Similarly to SUMO2/3, we found that SUMO1 is predominately a nuclear protein that partially localizes with the two synaptic markers (Supplementary Figures S6-S8). Quantitative analysis of the colocalization of SUMO1 with PSD95 and synaptophysin indicated a lower colocalization rate compared to SUMO2/3 (Supplementary Figures S7I,J and Table 1). Like SUMO2/3, also SUMO1 partially colocalized with PSD95 and synaptophysin independently of mitochondria (Supplementary Figure S9). We next used another antibody against Ubc9, raised in goat, to determine whether SUMO proteins localized with Ubc9 at PSD95 and synaptophysin positive loci. We confirmed that Ubc9 localizes with both PSD95 and synaptophysin, and it partially does so with SUMO2/3 and SUMO1 (Figures 3, 4)." "To determine whether Ubc9 co-stains with pre- and postsynaptic markers together with SUMO proteins, we first studied, with two different antibodies, whether SUMO1 could also partially localize with PSD95 and synaptophysin. Similarly to SUMO2/3, we found that SUMO1 is predominately a nuclear protein that partially localizes with the two synaptic markers (Supplementary Figures S6-S8). Quantitative analysis of the colocalization of SUMO1 with PSD95 and synaptophysin indicated a lower colocalization rate compared to SUMO2/3 (Supplementary Figures S7I,J and Table 1). Like SUMO2/3, also SUMO1 partially colocalized with PSD95 and synaptophysin independently of mitochondria (Supplementary Figure S9). We next used another antibody against Ubc9, raised in goat, to determine whether SUMO proteins localized with Ubc9 at PSD95 and synaptophysin positive loci. We confirmed that Ubc9 localizes with both PSD95 and synaptophysin, and it partially does so with SUMO2/3 and SUMO1 (Figures 3, 4).". Experimental description: M&M: "Primary Cultures - Hippocampal neurons were prepared from two-day-old CD1 mice as described (Restelli et al., 2010)." antibody: SUMO2/3 (4 μg/mL Abcam, #196278. Immunogen: recombinant full length protein corresponding to Human Sumo 2 amino acids 2-95) SUMO2/3 (4 μg/mL Cell Signaling, #18H8. Immunogen: synthetic peptide from the amino terminus of human SUMO2/3 with epitope centered at aminoacid 7) PSD95 (4 μg/mL NeuroMab clone K28/43) synaptophysin (4 μg/mL Sigma, #S5768) Ubc9 (2 μg/mL Abcam, ab21193) Ubc9 (4 μg/mL Abcam, ab33044) SUMO Antibody Production: "Custom SUMO 1 and SUMO2 antibody were made as previously described (Matsuzaki et al., 2015). Briefly, a peptide corresponding to SUMO1 N-terminal residues C-terminus residues 73-97 (IADNHTPKELGMEEEDVIEVYQEQT) and a peptide corresponding to SUMO2 N-terminal residues 3-24 (EEKPKEGVKTENDHINLKVAGQ) were chemically synthesized and used for polyclonal antibody generation in rabbits. The antigen used to raise the SUMO2 polyclonal antibody differs from SUMO3 by only 2 amino acids and likely recognizes SUMO3 as well."
Gene products: Ube2i

Annotated activities:
1. activity of Ube2i [cell-based assay, immunodetection assay, super-resolution microscopy: PMID 31749687]
   occurs in: presynaptic cytosol (part of glutamatergic synapse (part of hippocampal formation)) [PMID 31749687]